Atr (ataxia telangiectasia and Rad3 related)
Mus musculus, PhosphoSitePlus kinase-substrate dataset

Notation: residue and position, then seven residues on each side, with modifiable residues in lower case

Substrates (8):
- Creb1 (cAMP responsive element binding protein 1): S107 sVDsVTDsQKRREIL in pKID (in vivo)
- Rbbp8 (retinoblastoma binding protein 8, endonuclease): T855 WEVGFPStQTCLERG in SAE2 (in vivo, human kinase)
- Trp53 (transformation related protein 53): S18 IsLELPLsQEtFsGL in P53_TAD (in vivo); S18 ISLELPLsQETFSGL in P53_TAD (in vitro, human kinase)
- Vamp2 (vesicle-associated membrane protein 2): T35 SNRRLQQtQAQVDEV in Synaptobrevin (in vivo)
- Fancm (Fanconi anemia, complementation group M): S1025 ASHSAGNsQQNLESN (in vivo, human kinase)
- Rpa2 (replication protein A2): S33 GFGsPtPsQAEKKsR (in vitro, human kinase)
- Sirt7 (sirtuin 7): S137 LQKGRPVsAADLSEA in SIR2 (in vivo, human kinase)
- Mcm3 (minichromosome maintenance complex component 3): S732 sQEKtDDsQEtQDsQ (in vivo); S725 HtPKtDDsQEKtDDs (in vivo)
